Pathway figure: Microglial pyroptosis: Therapeutic target in secondary brain injury following intracerebral hemorrhage
Paper: Microglial pyroptosis: Therapeutic target in secondary brain injury following intracerebral hemorrhage. Lingui Gu, et al. Front Cell Neurosci. 2022;16:971469. PMC9507402, F2
Candidate Homo sapiens genes, from OCR of the figure and alias matching: GSDMD, GSDMC, GSDME, GSDMB

Caption: Overview of signaling pathways that mediate pyroptosis. Recognition of pathogen-associated molecular patterns (PAMPs) or danger-associated molecular patterns (DAMPs) or double-stranded DNA (dsDNA) by their respective inflammasome-sensors NLRP1/3/6, NLRC4, AIM2, and Pyrin leads to the assembly of a multi-protein complex termed the inflammasome. Consequently, caspase-1 undergoes autoproteolytic processing to lock the protease in its active form. Caspase-1 directly cleaves its substrates gasdermin D and the pro-inflammatory cytokines pro-IL-1β and pro-IL-18. The N-terminal cleavage fragment of Gsdmd forms pores in the host cell membrane thereby mediating the release of cytoplasmic content, the mature IL-1β and IL-18 and the other DAMPs IL-1α, HMGB1 and ATP. Cytosolic LPS activates caspase-4/5 and caspase-11, triggering pyroptosis by cleaving GSDMD. The activated caspase-11 also cleaves Pannexin-1, inducing ATP release and P2 × 7R-related pyroptotic cell death. Pathogenic Yersinia can inhibit TAK1 function by effector YopJ, and then induces the activation of caspase-8, which cleaves GSDMD, resulting in pyroptosis. In addition, under hypoxia conditions, PD-L1 is transferred to the nucleus and regulates the transcription of GSDMC together with p-Stat3, resulting in the conversion of apoptosis to pyroptosis after TNFα-activated caspase-8. Chemotherapy drugs can activate caspase-3 to cleave GSDME and induce pyroptosis. In the granzyme-mediated pathway, CAR T cells rapidly activate caspase-3 in target cells by releasing GzmB, and then GSDME was activated, causing extensive pyroptosis. In addition, GzmA and GzmB in cytotoxic lymphocytes enter target cells through perforin and induce pyroptosis. GzmA hydrolyzes GSDMB, and GzmB directly activates GSDME. The administration of NP-GSDMA3 and Phe-BF3 induces GSMDA3-mediated pyroptosis. GSDMA acts as both a sensor and substrate of GAS SpeB and as an effector to trigger pyroptosis.
